Methyl Methanesulfonate
organism not stated, Comparative Toxicogenomics Database, MeSH D008741

Methyl Methanesulfonate results in increased expression of mRNA:
- DDIT3 (PMID 11360202)

Methyl Methanesulfonate results in increased expression of protein:
- DDIT3 (PMID 20625822)

Methyl Methanesulfonate results in increased methylation of protein:
- MB (PMID 15655799)

Effects on cell and tissue processes:
- Methyl Methanesulfonate results in increased cell death, in Hepatocytes, Cells, Cultured (PMID 23073658)
